Malonyl-CoA biosynthesis in Staphylococcus saprophyticus subsp. saprophyticus (strain ATCC 15305 / DSM 20229 / NCIMB 8711 / NCTC 7292 / S-41)

Class: Lipid metabolism

Sub-pathway: malonyl-CoA from acetyl-CoA
Step 1 of 1: Acetyl-coenzyme A carboxylase carboxyl transferase subunit alpha, gene accA (SSP1067), UniProt Q49YC9, EC 2.1.3.15
  N(6)-carboxybiotinyl-L-lysyl-[protein] + acetyl-CoA = N(6)-biotinyl-L-lysyl-[protein] + malonyl-CoA [RHEA:54728]
  Location: Cytoplasm
  Evidence for the pathway: by sequence model
Step 1 of 1: Acetyl-coenzyme A carboxylase carboxyl transferase subunit beta, gene accD (SSP1066), UniProt Q49YD0, EC 2.1.3.15
  N(6)-carboxybiotinyl-L-lysyl-[protein] + acetyl-CoA = N(6)-biotinyl-L-lysyl-[protein] + malonyl-CoA [RHEA:54728]
  Cofactors: Zn(2+)
  Location: Cytoplasm
  Evidence for the pathway: by sequence model
